Pathway figure: A conserved regulatory pathway determines the accumulation of Ups1 and Ups2 in the intermembrane space, which regulate the phospholipid composition of mitochondrial membranes
Paper: Regulation of mitochondrial phospholipids by Ups1/PRELI-like proteins depends on proteolysis and Mdm35. Christoph Potting, et al. EMBO J. 2010 Sep 1;29(17):2888-2898. PMC2944050, F7

Caption: A conserved regulatory pathway determines the accumulation of Ups1 and Ups2 in the intermembrane space, which regulate the phospholipid composition of mitochondrial membranes. Ups1 and Ups2 are unstable proteins that are degraded by the i-AAA protease Yme1 and in the case of Ups1, also by Atp23. Binding of Mdm35 stabilizes Ups1 and Ups2 against proteolysis and ensures accumulation of both proteins in the intermembrane space. Both Ups1 and Ups2 have been found to be membrane associated (; ) but are shown as soluble proteins in the IMS for simplicity. See text for details. IM, mitochondrial inner membrane; IMS, mitochondrial intermembrane space; OM, mitochondrial outer membrane.
